MRPL58: pathway-derived functional interactions
Reactome functional interaction network. Organism: Homo sapiens.

- MRPL58 is acted on by [catalysis, same complex, shared input] AURKAIP1, CHCHD1, DAP3, ERAL1, KGD4, MRPS10, MRPS11, MRPS12, MRPS14, MRPS15, MRPS16, MRPS17, MRPS18A, MRPS18B, MRPS18C, MRPS2, MRPS21, MRPS22, MRPS23, MRPS24, MRPS25, MRPS26, MRPS27, MRPS28, MRPS30, MRPS31, MRPS33, MRPS34, MRPS35, MRPS5, MRPS6, MRPS7, MRPS9, PTCD3.
- MRPL58 is acted on by [catalysis, shared input] MTIF2, MTIF3.
- MRPL58 is functionally linked, without direction, to [same complex, shared input] GADD45GIP1, GFM1, GFM2, MRPL1, MRPL10, MRPL11, MRPL12, MRPL13, MRPL14, MRPL15, MRPL16, MRPL17, MRPL18, MRPL19, MRPL2, MRPL20, MRPL21, MRPL22, MRPL23, MRPL24, MRPL27, MRPL28, MRPL3, MRPL30, MRPL32, MRPL33, MRPL34, MRPL35, MRPL36, MRPL37, MRPL38, MRPL39, MRPL4, MRPL40, MRPL41, MRPL42, MRPL43, MRPL44, MRPL45, MRPL46, MRPL47, MRPL48, MRPL49, MRPL50, MRPL51, MRPL52, MRPL53, MRPL54, MRPL55, MRPL57, MRPL9, MRRF, MTRF1L, OXA1L, TUFM.